Organism: Saccharomyces cerevisiae S288C

Components:
1. RAD1 (DNA repair protein RAD1, UniProt P06777)
2. RAD10 (DNA repair protein RAD10, UniProt P06838)
3. RAD14 (DNA repair protein RAD14, UniProt P28519)

Evidence: physical interaction evidence used in manual assertion (ECO:0000353); intact:EBI-2410704

Complex: Nucleotide-excision repair factor 1 complex
Complex Portal accession: CPX-1708
Also called: NEF1

Role in nucleotide-excision repair; possesses DNA damage recognition and endodeoxynuclease activities.

Gene Ontology: nucleotide-excision repair factor 1 complex (GO:0000110); damaged DNA binding (GO:0003684); nucleotide-excision repair, DNA damage recognition (GO:0000715); endonuclease activity (GO:0004519)